Ortholog: accessory secretory protein Asp1
KEGG ortholog K12268
Symbol: asp1

Functional classification:
* KEGG Orthology (KO) > Brite Hierarchies > Protein families: signaling and cellular processes > Secretion system
* Secretion system > Sec (secretion) system > Prokaryotic Sec-SRP related proteins

Cross-references:
* TC: 3.A.5.10

References:
* Siboo IR et al. Characterization of the accessory Sec system of Staphylococcus aureus. J Bacteriol 190:6188-96 (2008) doi:10.1128/JB.00300-08
